# smf

Organism: Bacillus subtilis 168
Source: DBTBS 4.1

Genes
Genes Synonyms Direction Genome position Function COG ID
smf
+ 1681880..1682773 DNA processing Smf protein homolog
smf-STR  

Operon evidence: Genome analysis
Reference:

Promoters

Binding factor Regulation Location Absolute position Binding seq.(cis-element) Experimental evidence
ComK Positive ND 1682487..1682503 AAGAACTTGTTCGAAAC Ogura M, et al. (2002): AR RG HM DB
ComK Positive ND 1682503..1682520 CTTGTAAAACGCATTAAT Ogura M, et al. (2002): AR RG HM DB

Terminator

Terminator sequence Absolute position Position from stop codon Free energy [kcal/mol] Downstream of
ACAAACGGTATTGTAATATTTAATAATAGTGAGGATTTAAAGTTGCATATTGTTTTCTATTTAATTA
     >>>>>>>>>>>>>>>>>>>          <<<<<<<<<<<<<<<<<<
1683490..1683536
717..763
-8.6
smf
